# NrdR regulon

Organism: Mesorhizobium loti MAFF303099
Source: RegPrecise 3
Regulator type: Transcription factor
Regulation mode: repressor
Size: 1 genes in 1 operons
Method: comparative genomics reconstruction; positions are relative to the first gene's start codon

Regulated operons:
- nrdJ. Sites: ACACAAGATGTTGGGG at -360 (score 4.6); ATACTATATTTAGTGT at -113 (score 5.5). Genes: nrdJ (mll0136): Ribonucleotide reductase of class II (coenzyme B12-dependent) (EC 1.17.4.1).

Biological process: Deoxyribonucleotide biosynthesis
Effector: Deoxyribonucleotides
Regulator family: NrdR
Regulator locus tag: mlr8403
Regulog: NrdR - Rhizobiales
